Aminophylline dihydrate
KEGG drug D11630

Properties
Formula: (C7H8N4O2)2. C2H8N2. 2H2O
Exact mass: 456.2193
Mol weight: 456.46

Efficacy
Bronchodilator, Cardiotonic, Phosphodiesterase inhibitor

Diseases
Asthma
Emphysema

Pathways of the targets
Calcium signaling pathway (hsa04020)
cGMP-PKG signaling pathway (hsa04022)
cAMP signaling pathway (hsa04024)
Neuroactive ligand-receptor interaction (hsa04080)
Vascular smooth muscle contraction (hsa04270)

Metabolism
Enzyme: CYP1A2

Interactions
Drug interaction

Class
Respiratory system agent
DG01616  Xanthine derivative
DG01609  Xanthine-type bronchodilator
Metabolizing enzyme substrate
DG01892  CYP1A2 substrate

Classification
Anatomical Therapeutic Chemical (ATC) classification > R RESPIRATORY SYSTEM > R03 DRUGS FOR OBSTRUCTIVE AIRWAY DISEASES > R03D OTHER SYSTEMIC DRUGS FOR OBSTRUCTIVE AIRWAY DISEASES > R03DA Xanthines > R03DA05 Aminophylline
Drug groups > Respiratory system agent > DG01616  Xanthine derivative > DG01609  Xanthine-type bronchodilator > DG01062  Aminophylline
Drug groups > Metabolizing enzyme substrate > DG01892  CYP1A2 substrate > DG01062  Aminophylline
Target-based classification of drugs > G Protein-coupled receptors > Rhodopsin family > Adenosine > ADORA1
Target-based classification of drugs > G Protein-coupled receptors > Rhodopsin family > Adenosine > ADORA2B
Target-based classification of drugs > Enzymes > Hydrolases (EC3) > Phosphodiesterases > PDE
Drug metabolizing enzymes and transporters [br08309.html] > Drug metabolizing enzymes

Comment
ATC code: R03DA05
Chemical structure group: DG01062
Product (DG01062): D05429<JP> D11630<US>

Cross-references
CAS: 5897-66-5
PubChem: 405226497
